Compound: alpha,omega-Diamine
KEGG compound C02896

[Properties]
- Formula: C2H8N2(C2H4)n

[Reactions]
- alpha,omega-Diamine + 2-Oxoglutarate <=> omega-Aminoaldehyde + L-Glutamate (R07275, EC 2.6.1.29)

[Comment]
- Generic compound in reaction hierarchy

[Cross-references]
- PubChem: 5825
